Menaquinone biosynthesis in Mycobacterium bovis (strain BCG / Pasteur 1173P2)

Class: Quinol/quinone metabolism

Member: o-succinylbenzoate synthase, gene menC (BCG_0598), UniProt A1KG30, EC 4.2.1.113
  (1R,6R)-6-hydroxy-2-succinyl-cyclohexa-2,4-diene-1-carboxylate = 2-succinylbenzoate + H2O [RHEA:10196]
  Cofactors: a divalent metal cation
  Evidence for the pathway: by sequence model
Member: 2-succinyl-5-enolpyruvyl-6-hydroxy-3-cyclohexene-1-carboxylate synthase, gene menD (BCG_0600), UniProt A1KG32, EC 2.2.1.9
  isochorismate + 2-oxoglutarate + H(+) = 5-enolpyruvoyl-6-hydroxy-2-succinyl-cyclohex-3-ene-1-carboxylate + CO2 [RHEA:25593]
  Cofactors: Mg(2+), Mn(2+), thiamine diphosphate
  Function: Catalyzes the thiamine diphosphate-dependent decarboxylation of 2-oxoglutarate and the subsequent addition of the resulting succinic semialdehyde-thiamine pyrophosphate anion to isochorismate to yield 2-succinyl-5-enolpyruvyl-6-hydroxy-3-cyclohexene-1-carboxylate (SEPHCHC).
  Evidence for the pathway: by sequence model

Sub-pathway: menaquinol from 1,4-dihydroxy-2-naphthoate
Step 2 of 2: Demethylmenaquinone methyltransferase, gene menG (BCG_0603), UniProt A1KG35, EC 2.1.1.163
  a 2-demethylmenaquinol + S-adenosyl-L-methionine = a menaquinol + S-adenosyl-L-homocysteine + H(+) [RHEA:42640]
  Evidence for the pathway: by sequence model
